ILC2s can contribute to tumour rejection or tumour growth
Heterogeneity of type 2 innate lymphoid cells. Hergen Spits, et al. Nat Rev Immunol. 2022;22(11):701-712. PMC8966870, F2

In mouse models of hepatocellular carcinoma (part a), loss of KLRG1-mediated inhibition in a population of KLRG1– type 2 innate lymphoid cells (ILC2s) results in the production of IL-13 as well as of the chemokines CXCL2 and CXCL8. CXCL2 and CXCL8 recruit neutrophils to the tumour site, which, under the influence of IL-13, produce the immunosuppressive factor arginase 1 (ARG1). ARG1 suppresses T cell responses, ultimately promoting tumour growth. In mouse models of melanoma (part b) and pancreatic cancer (part c), IL-33 induces ILC2s that subsequently activate CD103+ dendritic cells (DCs) to prime antitumour CD8+ T cells. In the case of melanoma, the production of granulocyte–macrophage colony-stimulating factor (GM-CSF) by ILC2s also recruits eosinophils to promote tumour rejection. Anti-PD1 therapy blocks cell-intrinsic inhibition of CD8+ T cells and ILC2s through the checkpoint molecule PD1 to further enhance tumour rejection. In mouse models of colorectal cancer (part d), PD1+ ILC2s enhance tumour growth, for example through the inhibition of natural killer (NK) cell responses and enhancing the responses of regulatory T (Treg) cells and myeloid-derived suppressor cells (MDSCs). Inhibition of PD1 signalling in ILC2s, through either pharmacological or genetic inhibition of the peroxisome proliferator-activated receptor-γ (PPARγ) pathway (which reduces PD1 expression) or anti-PD1 therapy promotes tumour rejection in colorectal cancer. These mechanistic insights from mouse models are supported by data derived from human cancer tissues (see inset schematic graphs). Genome-wide transcriptional data indicative of high intratumoural levels of IL33 (in hepatocellular carcinoma (part a) and pancreatic cancer (part c)) or high levels of ILC2-associated gene expression (in melanoma (part b) and colorectal cancer (part d)) predict better survival in humans.

Possible Homo sapiens genes, matched automatically to the figure's text: CXCL2, CXCL8, IL33, KLRG1, CCL5, CDH1, ARG1
